L-histidine biosynthesis in Oleidesulfovibrio alaskensis (strain ATCC BAA-1058 / DSM 17464 / G20) (Desulfovibrio alaskensis)

Class: Amino-acid biosynthesis

Sub-pathway: L-histidine from 5-phospho-alpha-D-ribose 1-diphosphate
Step 3 of 9: Phosphoribosyl-AMP cyclohydrolase, gene hisI (Dde_3567), UniProt Q30VD6, EC 3.5.4.19
  1-(5-phospho-beta-D-ribosyl)-5'-AMP + H2O = 1-(5-phospho-beta-D-ribosyl)-5-[(5-phospho-beta-D-ribosylamino)methylideneamino]imidazole-4-carboxamide [RHEA:20049]
  Cofactors: Mg(2+), Zn(2+)
  Location: Cytoplasm
  Function: Catalyzes the hydrolysis of the adenine ring of phosphoribosyl-AMP.
  Evidence for the pathway: by sequence model
Step 4 of 9: 1-(5-phosphoribosyl)-5-[(5-phosphoribosylamino)methylideneamino] imidazole-4-carboxamide isomerase, gene hisA (Dde_1465), UniProt Q311Y2, EC 5.3.1.16
  1-(5-phospho-beta-D-ribosyl)-5-[(5-phospho-beta-D-ribosylamino)methylideneamino]imidazole-4-carboxamide = 5-[(5-phospho-1-deoxy-D-ribulos-1-ylimino)methylamino]-1-(5-phospho-beta-D-ribosyl)imidazole-4-carboxamide [RHEA:15469]
  Location: Cytoplasm
  Evidence for the pathway: by sequence model
Step 5 of 9: Imidazole glycerol phosphate synthase subunit HisF, gene hisF (Dde_0331), UniProt Q316L4, EC 4.3.2.10
  5-[(5-phospho-1-deoxy-D-ribulos-1-ylimino)methylamino]-1-(5-phospho-beta-D-ribosyl)imidazole-4-carboxamide + L-glutamine = D-erythro-1-(imidazol-4-yl)glycerol 3-phosphate + 5-amino-1-(5-phospho-beta-D-ribosyl)imidazole-4-carboxamide + L-glutamate + H(+) [RHEA:24793]
  Location: Cytoplasm
  Evidence for the pathway: by sequence model
Step 5 of 9: Imidazole glycerol phosphate synthase subunit HisH, gene hisH (Dde_0332), UniProt Q316L3, EC 4.3.2.10, 3.5.1.2
  5-[(5-phospho-1-deoxy-D-ribulos-1-ylimino)methylamino]-1-(5-phospho-beta-D-ribosyl)imidazole-4-carboxamide + L-glutamine = D-erythro-1-(imidazol-4-yl)glycerol 3-phosphate + 5-amino-1-(5-phospho-beta-D-ribosyl)imidazole-4-carboxamide + L-glutamate + H(+) [RHEA:24793]
  L-glutamine + H2O = L-glutamate + NH4(+) [RHEA:15889]
  Location: Cytoplasm
  Evidence for the pathway: by sequence model
Step 6 of 9: Imidazoleglycerol-phosphate dehydratase, gene hisB (Dde_1467), UniProt Q311Y0, EC 4.2.1.19
  D-erythro-1-(imidazol-4-yl)glycerol 3-phosphate = 3-(imidazol-4-yl)-2-oxopropyl phosphate + H2O [RHEA:11040]
  Location: Cytoplasm
  Evidence for the pathway: by sequence model
Step 7 of 9: Histidinol-phosphate aminotransferase, gene hisC (Dde_1453), UniProt Q311Z4, EC 2.6.1.9
  L-histidinol phosphate + 2-oxoglutarate = 3-(imidazol-4-yl)-2-oxopropyl phosphate + L-glutamate [RHEA:23744]
  Cofactors: pyridoxal 5'-phosphate
  Evidence for the pathway: by sequence model
Step 9 of 9: Histidinol dehydrogenase, gene hisD (Dde_1008), UniProt Q313T7, EC 1.1.1.23
  L-histidinol + 2 NAD(+) + H2O = L-histidine + 2 NADH + 3 H(+) [RHEA:20641]
  Cofactors: Zn(2+)
  Evidence for the pathway: by sequence model
